SynGO synapse annotation of Cadm2
GO-CAM causal activity model. Organism: Rattus norvegicus.
Rationale: Figure 4a: SynCAM 2 (CADM2) in enriched in synaptic plasma membrane biochemical fractions prepared from rat forebrain at P9 (as compared to e.g. synaptosomes). Figure 4b: confocal imaging of immunofluorescence labeling for SynCAM 2 (CADM2), GAD65 (GAD2) and PSD-95 (DLG4) in cultured hippocampal neurons from showed SynCAM 2 is localized to both inhibory and excitatory synapses. Figure 8: SynCAM 1 and 2 coimmunoprecipitate in synaptosomes prepared from rat forebrain at P15. Figure 9: in mixed coculture assay of HEK 293 cells expressing SynCAM 1 or 2 seeded atop dissociated hippocampal cultures, SynCAM 1 and 2 recruit presynaptic marker proteins and engage each other in adhesive neuronal complexes. Figure 10: Postsynaptic overexpression of SynCAM 2 promotes formation of presynaptic terminals in dissociated hippocampal neurons and promotes excitatory synaptic transmission.. Experimental description: most assays used brain tissue and cultures from rats: "For affinity chromatography on SynCAM extracellular domains, rat forebrain homogenate was prepared in homogenization buffer" "Electrophysiological analysis was performed in primary hippocampal cultures prepared from embryonic day 18 (E18) to E19 Sprague Dawley rats." "The indicated subcellular fractions were prepared from rat forebrain at P9." Overexpressed proteins were mouse species: "Sequences encoding full-length SynCAM 2 (splice product 2) (Biederer, 2006), SynCAM 3 (splice product 2), and SynCAM 4 were amplified from a mouse brain cDNA library prepared at 9-11 weeks of age (Clontech #639400)." antibody: "Antibodies against SynCAM 2 (YU524) and SynCAM 3 (YU525) were raised in rabbits against the peptides CKDVKYLKEEDANRKT and CHGDQTRIQEDPNGKT, respectively, corresponding to amino acid sequences in the second Ig-like domain of the mouse proteins with an N-terminal cysteine for coupling."
Gene products: Cadm2

Annotated activities:
1. activity of Cadm2 [PMID 18003830]
   occurs in: postsynaptic membrane (part of glutamatergic synapse (part of hippocampal formation)) [PMID 18003830]
2. activity of Cadm2 [PMID 18003830]
   occurs in: postsynaptic membrane (part of forebrain) [PMID 18003830]
3. activity of Cadm2 [PMID 18003830]
   occurs in: postsynaptic membrane (part of GABA-ergic synapse (part of hippocampal formation)) [PMID 18003830]